Regulation of macrophage differntiation via irf2bp2b, cebpa, spi1b (D. rerio)
GO-CAM causal activity model. Organism: Danio rerio.
Gene products: cebpa, irf2bp2b, spi1b

Activities in causal order:
1. RNA polymerase II cis-regulatory region sequence-specific DNA binding, enabled by irf2bp2b [PMID 31123027]
   input: spi1b [PMID 31123027]
   part of: DNA-binding transcription repressor activity, RNA polymerase II-specific [PMID 31123027]

2. RNA polymerase II cis-regulatory region sequence-specific DNA binding, enabled by cebpa [PMID 31123027]
   input: irf2bp2b [PMID 31123027]
   part of: DNA-binding transcription activator activity, RNA polymerase II-specific [PMID 31123027]

3. DNA-binding transcription activator activity, RNA polymerase II-specific, enabled by cebpa [PMID 31123027]
   input: irf2bp2b [PMID 31123027]
   indirectly positively regulates (+) step 4 (irf2bp2b DNA-binding transcription repressor activity, RNA polymerase II-specific) [PMID 31123027]

4. DNA-binding transcription repressor activity, RNA polymerase II-specific, enabled by irf2bp2b [PMID 31123027]
   input: spi1b [PMID 31123027]
   part of: negative regulation of macrophage differentiation [PMID 31123027]
   indirectly negatively regulates (-) step 5 (spi1b activity) [PMID 31123027]

5. activity of spi1b [PMID 31123027]
   part of: macrophage differentiation [PMID 31123027]